# daf-2, Protein DAF-2 (Caenorhabditis elegans)

Lipid-related gene in the LIPID MAPS Proteome Database (LMP008162). Gene ID 175410. UniProt Q968Y9.

Synonyms: CELE_Y55D5A.5
GO function: ATP binding (ISS); SH2 domain binding (ISS); insulin-activated receptor activity (ISS); metal ion binding (IEA); peptide hormone binding (ISS); protein kinase binding (IPI)
GO process: carbohydrate metabolic process (IEA); dauer exit (IMP); dauer larval development (IMP); determination of adult lifespan (IMP); innate immune response (IEA); insulin receptor signaling pathway (ISS); negative regulation of transcription factor import into nucleus (IMP); positive regulation of multicellular organism growth (IMP); protein autophosphorylation (ISS); regulation of autophagic vacuole assembly (IMP); regulation of development, heterochronic (IGI); regulation of response to reactive oxygen species (IMP); reproduction (IMP)
GO component: cytoplasm (IDA); cytoplasmic vesicle (IDA); integral component of membrane (IEA); plasma membrane (IDA)
Domains: EGF_rcpt_L; Fibronectin type III; Furin-like_Cys-rich_dom; Immunoglobulin-like fold; Insulin-like growth factor binding protein, N-terminal; Protein kinase domain; Protein kinase-like domain; Serine-threonine/tyrosine-protein kinase catalytic domain; Tyrosine-protein kinase, active site; Tyrosine-protein kinase, catalytic domain